A KEGG ortholog group

Functional classification
- KEGG Orthology (KO) > Brite Hierarchies > Protein families: metabolism > Protein phosphatases and associated proteins
- Protein phosphatases and associated proteins > Protein serine/threonine phosphatases > Phosphoprotein phosphatases (PPPs) > Protein phosphatase-1 > PP1-interacting proteins (PIPs)

The ortholog described above: GSK3B-interacting protein
KEGG ortholog K28129
Symbol: GSKIP

Genes in model organisms
- Homo sapiens (human): GSKIP
- Mus musculus (house mouse): Gskip
- Drosophila melanogaster (fruit fly): CG11523
- Caenorhabditis elegans (nematode): lelo-1, Y43F8B.2
- Rattus norvegicus (rat): Gskip
- Danio rerio (zebrafish): gskip

Cross-references
- GO: 0034237 0004860

References
- Chou HY et al. GSKIP is homologous to the Axin GSK3beta interaction domain and functions as a negative regulator of GSK3beta. Biochemistry 45:11379-89 (2006) doi:10.1021/bi061147r
